MNXR192110: prunasin beta-glucosidase

Reaction: mandelonitrile + D-glucose = (R)-prunasin + H2O
Mass and charge balanced.
Compounds:
- mandelonitrile (MNXM1106178; chebi:16910), C8H7NO, charge 0, SMILES N#CC(O)C1=CC=CC=C1
- D-glucose (MNXM1364061; chebi:4167), C6H12O6, charge 0, SMILES OC[C@H]1OC(O)[C@H](O)[C@@H](O)[C@@H]1O
- (R)-prunasin (MNXM731718; chebi:17396), C14H17NO6, charge 0, SMILES N#C[C@H](O[C@@H]1O[C@H](CO)[C@@H](O)[C@H](O)[C@H]1O)C1=CC=CC=C1
- H2O (WATER; mnx:WATER), H2O, charge 0, SMILES [H]O[H]
EC numbers: 3.2.1.118 (prunasin beta-glucosidase); 3.2.1.21 (beta-glucosidase)

The same reaction in each source database:
- Rhea 16489: (R)-prunasin + H2O = mandelonitrile + D-glucose
- SABIO-RK 2471: H2O + (R)-Prunasin = D-Glucose + Mandelonitrile
